MetaCyc pathway: 5-aminoimidazole ribonucleotide biosynthesis II

5 reactions in ModelSEED biochemistry, ordered through shared intermediates.

1. rxn00790 | 5-phosphoribosylamine:diphosphate phospho-alpha-D-ribosyltransferase (glutamate-amidating) | H2O + L-Glutamine + PRPP => PPi + L-Glutamate + 5-Phosphoribosylamine | EC 2.4.2.14; dG'0 -15.5 +/- 0.7 kcal/mol (eQuilibrator)
2. rxn02895 | 5-Phospho-D-ribosylamine:glycine ligase (ADP-forming) | ATP + Glycine + 5-Phosphoribosylamine <=> ADP + Phosphate + H+ + GAR | EC 6.3.4.13; dG'0 -3.8 +/- 0.6 kcal/mol (eQuilibrator)
3. rxn04783 | glycinamide ribonucleotide transformylase | ATP + Formate + GAR <=> ADP + Phosphate + H+ + N-Formyl-GAR | EC 2.1.2.-
4. rxn03084 | 5'-Phosphoribosylformylglycinamide:L-glutamine amido-ligase (ADP-forming) | H2O + ATP + L-Glutamine + N-Formyl-GAR => ADP + Phosphate + L-Glutamate + H+ + 5'-Phosphoribosylformylglycinamidine | EC 6.3.5.3
5. rxn02937 | 2-(Formamido)-N1-(5-phosphoribosyl)acetamidine cyclo-ligase (ADP-forming) | ADP + Phosphate + H+ + AIR => ATP + 5'-Phosphoribosylformylglycinamidine | EC 6.3.3.1

Classes: 5-Aminoimidazole Ribonucleotide Biosynthesis; Purine Nucleotide De Novo Biosynthesis; Purine Nucleotide Biosynthesis; Nucleoside and Nucleotide Biosynthesis

Contained in: superpathway of 5-aminoimidazole ribonucleotide biosynthesis; superpathway of purine nucleotides de novo biosynthesis II; superpathway of histidine, purine, and pyrimidine biosynthesis